Schematic presentation of the Wnt signaling pathway
Multicolor lineage tracing methods and intestinal tumors. Hirotsugu Yanai, et al. J Gastroenterol. 2013 Apr;48(4):423-433. PMC3698421, Fig. 10

Automatic matches of the figure's words to Homo sapiens gene names (unchecked): LRP6, LRP5, APC, CTNNB1
